MNXR206066: reaction in the MetaNetX namespace

Reaction: H(+) (MNXM1) [side 1] + ADP (MNXM40333) [side 1] + Midazolam-glucuronide (MNXM744791) [side 1] + phosphate (MNXM9) [side 1] = ATP (MNXM3) [side 1] + Midazolam-glucuronide (MNXM744791) [side 2] + H2O (WATER) [side 1]
Mass and charge balanced. Transport between compartments.

The same reaction in each source database:
- VMH MDZGLCabc: Water [cytosol] + ATP [cytosol] + Midazolam-Glucuronide [extracellular] => h [cytosol] + ADP [cytosol] + hydrogenphosphate [cytosol] + Midazolam-Glucuronide [cytosol]
